GIPR: pathway-derived functional interactions
Reactome functional interaction network. Organism: Homo sapiens.

GIPR is acted on by [catalysis, same complex, shared input] GNAS, GNB1, GNG2.
GIPR is acted on by [catalysis, shared input] ADORA2B.
GIPR is functionally linked, without direction, to [same complex, shared input] GIP.